Pathway: 5-phospho-alpha-D-ribose 1-diphosphate biosynthesis
Organism: Streptococcus mutans serotype c (strain ATCC 700610 / UA159)

Class: Metabolic intermediate biosynthesis

Sub-pathway: 5-phospho-alpha-D-ribose 1-diphosphate from D-ribose 5-phosphate (route I)
Step 1 of 1: Ribose-phosphate pyrophosphokinase 1, gene prs1 (SMU_23), UniProt Q8DWM2, EC 2.7.6.1
  D-ribose 5-phosphate + ATP = 5-phospho-alpha-D-ribose 1-diphosphate + AMP + H(+) [RHEA:15609]
  Cofactors: Mg(2+)
  Location: Cytoplasm
  Function: Involved in the biosynthesis of the central metabolite phospho-alpha-D-ribosyl-1-pyrophosphate (PRPP) via the transfer of pyrophosphoryl group from ATP to 1-hydroxyl of ribose-5-phosphate (Rib-5-P).
  Evidence for the pathway: by sequence model
Step 1 of 1: Putative ribose-phosphate pyrophosphokinase 2, gene prs2 (SMU_1050), UniProt Q8DU94, EC 2.7.6.1
  D-ribose 5-phosphate + ATP = 5-phospho-alpha-D-ribose 1-diphosphate + AMP + H(+) [RHEA:15609]
  Cofactors: Mg(2+)
  Location: Cytoplasm
  Function: Involved in the biosynthesis of the central metabolite phospho-alpha-D-ribosyl-1-pyrophosphate (PRPP) via the transfer of pyrophosphoryl group from ATP to 1-hydroxyl of ribose-5-phosphate (Rib-5-P).
  Evidence for the pathway: by sequence model
